Stoichiometric analysis showing the effect of oxidative stress and exercise on the erythrocyte ATP, NADPH, and 2,3-BPG molecules
Erythrocyte Glycolytic and Redox Metabolism Affects Muscle Oxygenation and Exercise Performance: A Randomized Double-Blind Crossover Study in Men. Panagiotis N. Chatzinikolaou, et al. Sports Med. 2025 Jul 28;55(12). PMC12628466, F12

A stoichiometric analysis showing the effect of oxidative stress and exercise on the erythrocyte ATP, NADPH, and 2,3-BPG molecules. In the left panel, a stoichiometric analysis of the erythrocyte glycolysis and pentose phosphate pathways is presented, during control nonstress condition (A), oxidative stress condition (B), and during acute exercise (C). In the right panel, the direction of each pathway is displayed with arrows and the flux pathway weightings are presented in black, when up to 90% of glucose is utilized by the pathway, and in red when 10% of glucose is utilized by the pathway. The stoichiometric model is built on Puckeridge and colleagues as described in Chatzinikolaou et al. [9]. A Control: 90% of glucose is utilized by glycolysis and 10% by the pentose phosphate pathway. The results show that there is a net gain of 24 2,3-BPG, 94 ATP and 12 NADPH molecules during nonstressed resting conditions. B Oxidative stress: glycolytic flux was increased by 1.4-fold owing to oxidative stress per se, increasing the initial number of glucose molecules from 60 to 84 molecules. In this condition, approximately 50% of glucose is utilized by glycolysis and 50% by the pentose phosphate pathway. The results show there is a net gain of 20 2,3-BPG, 50 ATP, and 84 NADPH molecules during oxidative stress. C Exercise: glycolytic flux was increased by threefold owing to oxidative stress per se, increasing the initial number of glucose molecules from 60 to 180 molecules. In this condition, approximately 50% of glucose is utilized by glycolysis and 50% by the pentose phosphate pathway. The results show that there is a net gain of 39 2,3-BPG, 108 ATP, and 180 NADPH molecules during acute exercise. Abbreviations: 2,3-BPG: 2,3-bisphosphoclycerate; F6P: fructose-6-phosphate; G6P: glucose-6-phosphate; GAP: glyceraldehyde-3-phosphate; glc: glucose; lac: lactate; PPP: pentose phosphate pathway; PGK: phosphoglycerate kinase; RLS: Rapoport–Luebering shunt
